Organism: Pseudomonas fluorescens (strain SBW25)

Sub-pathway: sn-glycerol 3-phosphate from glycerol
Step 1 of 1: Glycerol kinase, gene glpK (PFLU_1142), UniProt C3KBM0, EC 2.7.1.30
  glycerol + ATP = sn-glycerol 3-phosphate + ADP + H(+) [RHEA:21644]
  Regulation: Inhibited by fructose 1,6-bisphosphate (FBP).
  Evidence for the pathway: by sequence model

Pathway: glycerol degradation via glycerol kinase pathway (polyol metabolism) in Pseudomonas fluorescens (strain SBW25).
